Adig (MGI:MGI:2675492)
GO-CAM causal activity model. Organism: Mus musculus.

Annotated activities:
- Adig acts causally upstream of or within not positive regulation of fat cell differentiation [mutant phenotype: PMID 26427354]
- Adig has no recorded molecular function [no data found: GO_REF:0000015]
Other statements:
- Adig (located in lipid droplet) [direct assay: PMID 26427354]